MNXR151854: reaction in the MetaNetX namespace

Reaction: (4S)-4-hydroxy-2-oxoheptanedioate + 2 H(+) = 2-hydroxyhepta-2,4-dienedioic acid + H2O
Mass and charge balanced.
EC numbers: 4.2.1.-

The same reaction in each source database:
- KEGG R04895: 2-Hydroxyhepta-2,4-dienedioate + H2O <=> 4-Hydroxy-2-oxo-heptanedioate
